Puerarin xyloside
KEGG compound C17057

## Properties
  Formula: C26H28O13
  Exact mass: 548.153
  Mol weight: 548.4927

## Classification
  Lipids > PK  Polyketides > PK12 Flavonoids > PK1205 Isoflavonoids
  Glycosides > C-glycosides

## Cross-references
  PubChem: 96023535
  ChEBI: 80896
